Organisms with evidence: not recorded in this copy
Source: MetaCyc

Reactions in order:
1. UDP-α-D-glucose + nicotinate <=> N-glucosylnicotinate + UDP (EC 2.4.1.196)
   enzyme: UDPG:nicotinate N-glucosyltransferase, gene not recorded; inhibited by p-chloromercuribenzoate, Zn2+

This is the pathway N-glucosylnicotinate metabolism

Identifier: PWY-5388
Pathway class: Nitrogen-Containing Glucoside Biosynthesis
Expected taxonomic range: Magnoliopsida
Expected taxonomic range: Magnoliopsida
